NGRN: pathway-derived functional interactions
Reactome functional interaction network. Organism: Homo sapiens.

- NGRN is acted on by [expression control] GABPA.